Left side:
- a 5-hydroxy anthocyanidin [5-hydroxyanthocyanidin]: CHEBI:140277; formula C15H5O2R6, charge 1; SMILES *c1cc2c(O)c(*)c(*)cc2[o+]c1-c1cc(*)c(*)c(*)c1
- UDP-alpha-D-glucose [UDP-α-D-glucose(2−)]: CHEBI:58885; formula C15H22N2O17P2, charge -2; SMILES O=c1ccn([C@@H]2O[C@H](COP(=O)([O-])OP(=O)([O-])O[C@H]3O[C@H](CO)[C@@H](O)[C@H](O)[C@H]3O)[C@@H](O)[C@H]2O)c(=O)[nH]1
Right side:
- an anthocyanin 5-O-beta-D-glucoside [5-hydroxyanthocyanin O-β-D-glucoside]: CHEBI:140278; formula C21H15O7R6, charge 1; SMILES *c1cc2c(O[C@@H]3O[C@H](CO)[C@@H](O)[C@H](O)[C@H]3O)c(*)c(*)cc2[o+]c1-c1cc(*)c(*)c(*)c1
- UDP [UDP(3−)]: CHEBI:58223; formula C9H11N2O12P2, charge -3; SMILES O=c1ccn([C@@H]2O[C@H](COP(=O)([O-])OP(=O)([O-])[O-])[C@@H](O)[C@H]2O)c(=O)[nH]1
- H(+) [hydron]: CHEBI:15378; formula H, charge 1; SMILES [H+]
Reaction SMILES (left to right): *C1=CC2=C(O)C(*)=C(*)C=C2[O+]=C1C1=CC(*)=C(*)C(*)=C1.O=C1C=CN([C@@H]2O[C@H](COP(=O)([O-])OP(=O)([O-])O[C@H]3O[C@H](CO)[C@@H](O)[C@H](O)[C@H]3O)[C@@H](O)[C@H]2O)C(=O)N1>>*C1=CC2=C(O[C@@H]3O[C@H](CO)[C@@H](O)[C@H](O)[C@H]3O)C(*)=C(*)C=C2[O+]=C1C1=CC(*)=C(*)C(*)=C1.O=C1C=CN([C@@H]2O[C@H](COP(=O)([O-])OP(=O)([O-])[O-])[C@@H](O)[C@H]2O)C(=O)N1.[H+]
Status: approved, chemically balanced.

Enzymes curated in Swiss-Prot (1 proteins, 1 organisms):
- Arabidopsis thaliana (Mouse-ear cress): UGT75C1, UDP-glycosyltransferase 75C1 (Q0WW21)

Literature: PMID:20085894, PMID:15807784

These participants make up RHEA:56320: a 5-hydroxy anthocyanidin + UDP-alpha-D-glucose = an anthocyanin 5-O-beta-D-glucoside + UDP + H(+)
